MNXR193799: reaction in the MetaNetX namespace

Reaction: PMF (MNXM01) [side 1] + alpha-D-Fuc3NAc-(1->2)-alpha-L-Rha-(1->2)-alpha-L-Rha-(1->3)-beta-L-Rha-(1->4)-alpha-D-GlcNAc-PP-Und (MNXM1132843) [side 2] = PMF (MNXM01) [side 2] + alpha-D-Fuc3NAc-(1->2)-alpha-L-Rha-(1->2)-alpha-L-Rha-(1->3)-beta-L-Rha-(1->4)-alpha-D-GlcNAc-PP-Und (MNXM1132843) [side 1]
Mass and charge balanced. Transport between compartments.
EC numbers: 7.5.99.a

The same reaction in each source database:
- MetaCyc RXN-22291: alpha-D-Fuc3NAc-(1->2)-alpha-L-Rha-(1->2)-alpha-L-Rha-(1->3)-beta-L-Rha-(1->4)-alpha-D-GlcNAc-PP-Und [inside] + H+ [outside] => alpha-D-Fuc3NAc-(1->2)-alpha-L-Rha-(1->2)-alpha-L-Rha-(1->3)-beta-L-Rha-(1->4)-alpha-D-GlcNAc-PP-Und [outside] + H+ [inside]
